Chikungunya virus life cycle
Recent advances in antiviral drugs for Chikungunya virus (CHIKV): Targets, mechanisms, and development strategies. Xiaowen Jiang, et al. Acta Pharm Sin B. 2026 Jun;16(6). PMC13304710, F1

Chikungunya virus life cycle. (Step 1) Viral envelope glycoprotein E (E1/E2): CHIKV surface spikes composed of E1 and E2 glycoproteins. E2 Domain A (E2–DA) mediates attachment to host cell receptors (e.g., MXRA8). (Step 2) CHIKV enters cells through clathrin-mediated endocytosis. (Step 3) Acidification of the vacuolar lumen leads to the exposure of the E1 fusion peptide, facilitating the fusion of viral and endosomal membranes. (Step 4) The viral capsid is released into the cytoplasm, where it undergoes rapid uncoating. (Step 5) The genomic RNA serves as mRNA for translation of the nsP1–nsP4 polyprotein. (Step 6) Viral protease nsP2 cleaves this polyprotein into individual non-structural proteins (nsP1, nsP2, nsP3, nsP4). nsP4 undergoes maturation and subsequently forms a complex with P123 and an RNA template, which is then transported to the plasma membrane. This complex induces structural remodeling of the cell membrane to facilitate the formation of replication organelles, also known as spherules, where a negative-stranded full-length RNA [(−)RNA] is synthesized (Step 6). (Step 7) The coordinated activity of these proteins leads to the formation of the viral replication complex, which facilitates the synthesis of the (−)RNA intermediate—a critical precursor for the generation of both subgenomic (26S) and genomic (49S) RNAs. Once synthesized, the 26S mRNA is translated into C–pE2–6K–E1 polyprotein precursors (Step 8), which are subsequently cleaved by a serine protease to generate the capsid (C) protein (Step9), as well as the pE2 and E1 glycoproteins. (Step 10) Structural proteins are translated from subgenomic RNA as a polyprotein, which is subsequently translocated to the endoplasmic reticulum (ER). (Step 11) C protein is released through autocatalytic processing. The E glycoproteins and the 6K protein are matured by host proteases (Step 11) and subsequently transported to the plasma membrane via the secretory pathway (Step 12). (Step 13) The C protein encapsulates the RNA genome to form an icosahedral nucleocapsid structure. (Step 14) The C/E2 interaction facilitates CHIKV particle budding and release

Candidate Homo sapiens genes, from OCR of the figure and alias matching: FBXW7, UTS2R, SLC14A2, RTN2, BCAR3, SH2D3C, PRSS57, SH2D3A
